Copper (part 2 of 2)
Danio rerio, Comparative Toxicogenomics Database, MeSH D003300

- SR9243 inhibits the reaction [[Copper Sulfate results in increased abundance of Copper] which results in increased activity of IDH protein] (PMID 30336314)
- SR9243 inhibits the reaction [[Copper Sulfate results in increased abundance of Copper] which results in increased expression of IDH mRNA] (PMID 30336314)
- [Copper co-treated with Chlorpyrifos] results in increased expression of ILK mRNA (PMID 21356183)
- [Copper co-treated with Chlorpyrifos] results in decreased expression of INAB mRNA (PMID 21356183)
- [Copper co-treated with Chlorpyrifos] results in increased expression of INSIG1 mRNA (PMID 21356183)
- [Copper Sulfate results in increased abundance of Copper] which results in decreased expression of ISL1A mRNA (PMID 35728670)
- [Copper Sulfate results in increased abundance of Copper] which results in decreased expression of ISL2A mRNA (PMID 35728670)
- [Copper Sulfate results in increased abundance of Copper] which results in decreased expression of ISL2B mRNA (PMID 35728670)
- [Copper co-treated with Chlorpyrifos] results in increased expression of ITM2CB mRNA (PMID 21356183)
- [Copper co-treated with Arsenic co-treated with Nickel co-treated with Manganese co-treated with Cadmium] results in increased expression of KCNH2A mRNA (PMID 37418944)
- [Copper co-treated with Arsenic co-treated with Nickel co-treated with Manganese co-treated with Cadmium] results in increased expression of KCNH6B mRNA (PMID 37418944)
- [Copper co-treated with Arsenic co-treated with Nickel co-treated with Manganese co-treated with Cadmium] results in decreased expression of KCNQ1 mRNA (PMID 37418944)
- [Copper co-treated with Chlorpyrifos] results in increased expression of KDM2BB mRNA (PMID 21356183)
- [Copper co-treated with Chlorpyrifos] results in decreased expression of KIF11 mRNA (PMID 21356183)
- [Copper co-treated with Chlorpyrifos] results in decreased expression of KLF2A mRNA (PMID 21356183)
- [Copper co-treated with Chlorpyrifos] results in decreased expression of LAMA5 mRNA (PMID 21356183)
- [Copper co-treated with Chlorpyrifos] results in increased expression of LDHA mRNA (PMID 21356183)
- [Copper co-treated with Chlorpyrifos] results in increased expression of LGALS2A mRNA (PMID 21356183)
- [Copper co-treated with Chlorpyrifos] results in increased expression of LGALS3BP.1 mRNA (PMID 21356183)
- [Copper co-treated with Chlorpyrifos] results in increased expression of LGMN mRNA (PMID 21356183)
- [Copper Sulfate results in increased abundance of Copper] which results in decreased expression of LIPCA mRNA (PMID 30336314)
- [Copper co-treated with Chlorpyrifos] results in decreased expression of LMBR1L mRNA (PMID 21356183)
- [Copper co-treated with Chlorpyrifos] results in decreased expression of LOXL2B mRNA (PMID 21356183)
- [Copper co-treated with Chlorpyrifos] results in decreased expression of LPCAT1 mRNA (PMID 21356183)
- [Copper co-treated with Chlorpyrifos] results in increased expression of LPL mRNA (PMID 21356183)
- [Copper co-treated with Chlorpyrifos] results in increased expression of LRRC8A mRNA (PMID 21356183)
- [Copper co-treated with Chlorpyrifos] results in increased expression of MARCKSA mRNA (PMID 21356183)
- [Copper co-treated with Chlorpyrifos] results in increased expression of METRNL mRNA (PMID 21356183)
- [Copper co-treated with Chlorpyrifos] results in increased expression of MHC1UDA mRNA (PMID 21356183)
- [Copper co-treated with Chlorpyrifos] results in increased expression of MIBP mRNA (PMID 21356183)
- [Copper co-treated with Chlorpyrifos] results in increased expression of MOB3A mRNA (PMID 21356183)
- [Copper Sulfate results in increased abundance of Copper] which results in increased expression of MOGAT2 mRNA (PMID 30336314)
- fatostatin inhibits the reaction [[Copper Sulfate results in increased abundance of Copper] which results in increased expression of MOGAT2 mRNA] (PMID 30336314)
- SR9243 inhibits the reaction [[Copper Sulfate results in increased abundance of Copper] which results in increased expression of MOGAT2 mRNA] (PMID 30336314)
- [Copper Sulfate results in increased abundance of Copper] which results in increased expression of MOGAT3A mRNA (PMID 30336314)
- SR9243 inhibits the reaction [[Copper Sulfate results in increased abundance of Copper] which results in increased expression of MOGAT3A mRNA] (PMID 30336314)
- [Copper co-treated with Chlorpyrifos] results in decreased expression of MPV17 mRNA (PMID 21356183)
- [Copper co-treated with Chlorpyrifos] results in increased expression of MSMO1 mRNA (PMID 21356183)
- [Copper co-treated with Chlorpyrifos] results in increased expression of MYCN mRNA (PMID 21356183)
- [Copper co-treated with Arsenic co-treated with Nickel co-treated with Manganese co-treated with Cadmium] results in increased expression of MYH6 mRNA (PMID 37418944)
- [Copper co-treated with Chlorpyrifos] results in decreased expression of MYLK3 mRNA (PMID 21356183)
- [Copper co-treated with Chlorpyrifos] results in decreased expression of MYO7A mRNA (PMID 21356183)
- [Copper co-treated with Chlorpyrifos] results in decreased expression of NANOG mRNA (PMID 21356183)
- [Copper co-treated with Chlorpyrifos] results in decreased expression of NDC80 mRNA (PMID 21356183)
- [Copper co-treated with Chlorpyrifos] results in decreased expression of NDNL2 mRNA (PMID 21356183)
- [Copper co-treated with Chlorpyrifos] results in decreased expression of NDUFB4 mRNA (PMID 21356183)
- [Copper Sulfate results in increased abundance of Copper] which results in decreased expression of NEUROD1 mRNA (PMID 35728670)
- [Copper co-treated with Chlorpyrifos] results in decreased expression of NFE2L2A mRNA (PMID 21356183)
- [Copper co-treated with Chlorpyrifos] results in decreased expression of NFKBIAB mRNA (PMID 21356183)
- [Copper co-treated with Arsenic co-treated with Nickel co-treated with Manganese co-treated with Cadmium] results in increased expression of NKX2.5 mRNA (PMID 37418944)
- [Copper co-treated with Chlorpyrifos] results in decreased expression of NOP56 mRNA (PMID 21356183)
- [Copper co-treated with Chlorpyrifos] results in increased expression of NPC2 mRNA (PMID 21356183)
- [Copper co-treated with Chlorpyrifos] results in increased expression of NPFFL mRNA (PMID 21356183)
- [Copper co-treated with Arsenic co-treated with Nickel co-treated with Manganese co-treated with Cadmium] results in increased expression of NPPA mRNA (PMID 37418944)
- [Copper co-treated with Chlorpyrifos] results in decreased expression of NQO1 mRNA (PMID 21356183)
- [Copper co-treated with Chlorpyrifos] results in decreased expression of NRARPB mRNA (PMID 21356183)
- [Copper Sulfate results in increased abundance of Copper] which results in decreased expression of OLIG2 mRNA (PMID 35728670)
- [Copper co-treated with Chlorpyrifos] results in decreased expression of OMP mRNA (PMID 21356183)
- [Copper co-treated with Chlorpyrifos] results in decreased expression of OR30BT3 mRNA (PMID 21356183)
- [Copper co-treated with Chlorpyrifos] results in decreased expression of OR30BX1 mRNA (PMID 21356183)
- [Copper co-treated with Chlorpyrifos] results in decreased expression of OR42E2 mRNA (PMID 21356183)
- [Copper co-treated with Chlorpyrifos] results in decreased expression of OR70A12 mRNA (PMID 21356183)
- [Copper co-treated with Chlorpyrifos] results in decreased expression of OR70A2 mRNA (PMID 21356183)
- [Copper co-treated with Chlorpyrifos] results in decreased expression of ORG mRNA (PMID 21356183)
- [Copper Sulfate results in increased abundance of Copper] which results in decreased expression of PCNA mRNA (PMID 35728670)
- [Copper Sulfate results in increased abundance of Copper] which results in decreased expression of PCNA protein (PMID 35728670)
- [Copper co-treated with Chlorpyrifos] results in increased expression of PDE4BA mRNA (PMID 21356183)
- [Copper co-treated with Chlorpyrifos] results in increased expression of PDIA3 mRNA (PMID 21356183)
- [Copper co-treated with Chlorpyrifos] results in decreased expression of PDK2 mRNA (PMID 21356183)
- [Copper co-treated with Chlorpyrifos] results in increased expression of PES mRNA (PMID 21356183)
- [Copper co-treated with Chlorpyrifos] results in increased expression of PFDN2 mRNA (PMID 21356183)
- [Copper Sulfate results in increased abundance of Copper] which results in increased activity of PGD protein (PMID 30336314)
- [Copper co-treated with Chlorpyrifos] results in decreased expression of PNP5A mRNA (PMID 21356183)
- [Copper co-treated with Chlorpyrifos] results in increased expression of POU3F2 mRNA (PMID 21356183)
- [Copper co-treated with Chlorpyrifos] results in increased expression of PPP1CAB mRNA (PMID 21356183)
- [Copper co-treated with Chlorpyrifos] results in decreased expression of PRR15LA mRNA (PMID 21356183)
- [Copper co-treated with Chlorpyrifos] results in increased expression of PSEN1 mRNA (PMID 21356183)
- [Copper co-treated with Chlorpyrifos] results in decreased expression of PTK2AA mRNA (PMID 21356183)
- [Copper co-treated with Chlorpyrifos] results in decreased expression of PVALB5 mRNA (PMID 21356183)
- [Copper co-treated with Chlorpyrifos] results in decreased expression of PVALB8 mRNA (PMID 21356183)
- [Copper co-treated with Chlorpyrifos] results in decreased expression of QDPRB.2 mRNA (PMID 21356183)
- [Copper co-treated with Chlorpyrifos] results in decreased expression of RDH12L mRNA (PMID 21356183)
- [Copper co-treated with Chlorpyrifos] results in decreased expression of RELT mRNA (PMID 21356183)
- [Copper co-treated with Chlorpyrifos] results in decreased expression of RFX1B mRNA (PMID 21356183)
- [Copper co-treated with Chlorpyrifos] results in decreased expression of RNF41L mRNA (PMID 21356183)
- [Copper co-treated with Chlorpyrifos] results in increased expression of RRAD mRNA (PMID 21356183)
- [Copper co-treated with Chlorpyrifos] results in increased expression of S100B mRNA (PMID 21356183)
- [Copper co-treated with Chlorpyrifos] results in decreased expression of S100Z mRNA (PMID 21356183)
- [Copper co-treated with Chlorpyrifos] results in decreased expression of SCARB1 mRNA (PMID 21356183)
- [Copper co-treated with Arsenic co-treated with Nickel co-treated with Manganese co-treated with Cadmium] results in decreased expression of SCN5LAB mRNA (PMID 37418944)
- [Copper co-treated with Chlorpyrifos] results in increased expression of SEC61B mRNA (PMID 21356183)
- [Copper co-treated with Chlorpyrifos] results in increased expression of SEH1L mRNA (PMID 21356183)
- [Copper co-treated with Chlorpyrifos] results in decreased expression of SELENOT1A mRNA (PMID 21356183)
- [Copper co-treated with Chlorpyrifos] results in increased expression of SERPINB1L3 mRNA (PMID 21356183)
- [Copper co-treated with Chlorpyrifos] results in increased expression of SFRP5 mRNA (PMID 21356183)
- [Copper co-treated with Chlorpyrifos] results in decreased expression of SHHA mRNA (PMID 21356183)
- [Copper co-treated with Chlorpyrifos] results in decreased expression of SLC22A2 mRNA (PMID 21356183)
- [Copper Sulfate results in increased abundance of Copper] which results in decreased expression of SLC27A2 mRNA (PMID 30336314)
- SLC31A1 protein results in increased susceptibility to [cupric chloride results in increased abundance of Copper] (PMID 32278528)
- SLC31A1 protein results in increased uptake of [cupric chloride results in increased abundance of Copper] (PMID 32278528)
- [Copper co-treated with Chlorpyrifos] results in increased expression of SLC43A2A mRNA (PMID 21356183)
- [Copper co-treated with Chlorpyrifos] results in increased expression of SNRKB mRNA (PMID 21356183)
- [Copper co-treated with Chlorpyrifos] results in decreased expression of SOCS1 mRNA (PMID 21356183)
- [Copper co-treated with Chlorpyrifos] results in decreased expression of SOCS3A mRNA (PMID 21356183)
- [Copper Sulfate results in increased abundance of Copper] which results in decreased expression of SOX2 mRNA (PMID 35728670)
- [Copper co-treated with Chlorpyrifos] results in increased expression of SOX3 mRNA (PMID 21356183)
- [Copper co-treated with Chlorpyrifos] results in increased expression of SOX4A mRNA (PMID 21356183)
- [Copper co-treated with Chlorpyrifos] results in decreased expression of SPATA20 mRNA (PMID 21356183)
- [Copper Sulfate results in increased abundance of Copper] which results in increased expression of SREBF1 mRNA (PMID 30336314)
- fatostatin inhibits the reaction [[Copper Sulfate results in increased abundance of Copper] which results in increased expression of SREBF1 mRNA] (PMID 30336314)
- [Copper co-treated with Chlorpyrifos] results in increased expression of STAP2 mRNA (PMID 21356183)
- [Copper co-treated with Chlorpyrifos] results in increased expression of SULF2 mRNA (PMID 21356183)
- [Copper co-treated with Chlorpyrifos] results in decreased expression of SULT2ST1 mRNA (PMID 21356183)
- [Copper co-treated with Chlorpyrifos] results in decreased expression of SULT2ST2 mRNA (PMID 21356183)
- [Copper co-treated with Chlorpyrifos] results in increased expression of TAC3B mRNA (PMID 21356183)
- [Copper co-treated with Arsenic co-treated with Nickel co-treated with Manganese co-treated with Cadmium] results in increased expression of TBX20 mRNA (PMID 37418944)
- [Copper co-treated with Chlorpyrifos] results in decreased expression of TENM3 mRNA (PMID 21356183)
- [Copper co-treated with Chlorpyrifos] results in decreased expression of THRB mRNA (PMID 21356183)
- [Copper co-treated with Chlorpyrifos] results in decreased expression of TK1 mRNA (PMID 21356183)
- [Copper co-treated with Chlorpyrifos] results in increased expression of TK2 mRNA (PMID 21356183)
- [Copper co-treated with Chlorpyrifos] results in decreased expression of TNFAIP8L2B mRNA (PMID 21356183)
- [Copper co-treated with Chlorpyrifos] results in decreased expression of TNNC1 mRNA (PMID 21356183)
- [Copper co-treated with Chlorpyrifos] results in decreased expression of TRAC mRNA (PMID 21356183)
- [Copper co-treated with Chlorpyrifos] results in decreased expression of TTF1 mRNA (PMID 21356183)
- [Copper co-treated with Chlorpyrifos] results in increased expression of UBA2 mRNA (PMID 21356183)
- [Copper co-treated with Chlorpyrifos] results in decreased expression of UCP2 mRNA (PMID 21356183)
- [Copper co-treated with Chlorpyrifos] results in increased expression of UTS1 mRNA (PMID 21356183)
- [Copper co-treated with Chlorpyrifos] results in decreased expression of VSIG10 mRNA (PMID 21356183)
- [Copper co-treated with Chlorpyrifos] results in decreased expression of VSIG8A mRNA (PMID 21356183)
- [Copper co-treated with Chlorpyrifos] results in decreased expression of WDR75 mRNA (PMID 21356183)
- [Copper co-treated with Chlorpyrifos] results in decreased expression of WDR90 mRNA (PMID 21356183)
- [Copper co-treated with Chlorpyrifos] results in decreased expression of ZP3 mRNA (PMID 21356183)
- [Copper co-treated with Chlorpyrifos] results in decreased expression of ZP3A.1 mRNA (PMID 21356183)

Effects on cell and tissue processes:
- Copper results in decreased axon guidance, in Embryo, Nonmammalian (PMID 26293553)
- [Copper Sulfate results in increased abundance of Copper] which results in decreased carnitine O-palmitoyltransferase activity, in Liver (PMID 30336314)
- Copper results in decreased embryo development ending in birth or egg hatching, in Embryo, Nonmammalian (PMID 26293553)
- [Copper co-treated with Arsenic co-treated with Nickel co-treated with Manganese co-treated with Cadmium] results in decreased heart contraction, in Embryo, Nonmammalian, Heart (PMID 37418944)
- [Copper co-treated with Arsenic co-treated with Nickel co-treated with Manganese co-treated with Cadmium] affects heart development, in Embryo, Nonmammalian, Heart (PMID 37418944)
- Copper results in decreased larval locomotory behavior, in Embryo, Nonmammalian (PMID 26293553)
- [Copper Sulfate results in increased abundance of Copper] which results in increased lipid droplet formation, in Liver (PMID 30336314)
- Copper results in decreased locomotion involved in locomotory behavior, in Embryo, Nonmammalian (PMID 26293553)
- [Copper Sulfate results in increased abundance of Copper] which results in increased malic enzyme activity, in Liver (PMID 30336314)
- [Copper Sulfate results in increased abundance of Copper] which results in increased malic enzyme activity, in Hepatocytes, Cells, Cultured (PMID 30336314)
- fatostatin inhibits the reaction [[Copper Sulfate results in increased abundance of Copper] which results in increased malic enzyme activity], in Hepatocytes, Cells, Cultured (PMID 30336314)
- Copper results in decreased myelination, in Embryo, Nonmammalian, Schwann Cells (PMID 26293553)
- Copper results in decreased neural crest cell development, in Embryo, Nonmammalian (PMID 26293553)
- Copper results in decreased neurogenesis, in Embryo, Nonmammalian (PMID 26293553)
- Copper results in increased reactive oxygen species metabolic process, in Liver (PMID 25134866)
- Plant Preparations inhibits the reaction [Copper results in increased reactive oxygen species metabolic process], in Liver (PMID 25134866)
- Copper results in decreased Schwann cell development, in Embryo, Nonmammalian, Schwann Cells (PMID 26293553)
- Copper results in decreased skeletal muscle fiber differentiation, in Embryo, Nonmammalian, Muscle, Skeletal (PMID 26293553)
- [Copper Sulfate results in increased abundance of Copper] which results in increased triglyceride biosynthetic process, in Hepatocytes, Cells, Cultured (PMID 30336314)
- fatostatin inhibits the reaction [[Copper Sulfate results in increased abundance of Copper] which results in increased triglyceride biosynthetic process], in Hepatocytes, Cells, Cultured (PMID 30336314)
- SR9243 inhibits the reaction [[Copper Sulfate results in increased abundance of Copper] which results in increased triglyceride biosynthetic process], in Hepatocytes, Cells, Cultured (PMID 30336314)
- [Copper Sulfate results in increased abundance of Copper] which results in increased vacuole organization, in Liver, Hepatocytes (PMID 30336314)
